The Branched Chain Amino Acid Exporter (LIV-E) Family (TC 2.A.78)
============================================================

Transporter Classification Database family. Class 2: Electrochemical Potential-driven Transporters; subclass 2.A: Porters (uniporters, symporters, antiporters).

The LIV-E family consists of pairs of integral membane proteins. Functional data are available for AzlC and AzlD of Bacillus subtilis which together comprise an efflux pump for branched chain amino acids, leucine, isoleucine and valine. Overexpression of AzlC and AzlD (encoded within a single operon, the azlBCDEF operon) gives rise to resistance to 4-azaleucine. The azlE gene encodes a homologue of the BrnQ proteins of Lactobacillus delbrueckii and Corynebacterium glutamicum which are branched chain amino acid:H+ symport (uptake) permeases.

The homologous BrnE-BrnF system has been functionally characterized from Corynebacterium glutamicum (Kennerknecht et al., 2002; Trötschel et al., 2005). Both proteins were shown to be required for activity, and efflux of L-methionine, isoleucine, leucine and valine was demonstrated. These two proteins exhibit 7 and 4 putative TMSs, respectively. Limited evidence suggests that these proteins may have arisen from an unusual gene triplication event in which a 4 TMS-encoding element triplicated to give 8 and 4 TMS-encoding elements, and that the N-terminal TMS in the larger protein was lost to give a 7 TMS protein (Kennerknecht et al., 2002). The best inducer of brnFE operon expression is cytoplasmic L-methionine, suggesting that methionine is the native substrate.

Homologues of AzlC and AzlD are found in a diverse group of Gram-negative and Gram-positive bacteria as well as archaea. Several Gram-negative α-proteobacteria have 2 or 3 paralogues. Phylogenetic clustering of paralogues suggests that they are very divergent in sequence, resulting from early gene duplication events. It is therefore anticipated that they will not serve a unified function.

The generalized transport reaction presumed to be catalyzed by members of the LIV-E family is:

L, I or V (in) nH+ (out) → L, I or V (out) nH+ (in)